Biotin biosynthesis in Salinispora arenicola (strain CNS-205)

Class: Cofactor biosynthesis

Sub-pathway: biotin from 7,8-diaminononanoate
Step 2 of 2: Biotin synthase, gene bioB (Sare_1518), UniProt A8LUR1, EC 2.8.1.6
  (4R,5S)-dethiobiotin + (sulfur carrier)-SH + 2 reduced [2Fe-2S]-[ferredoxin] + 2 S-adenosyl-L-methionine = (sulfur carrier)-H + biotin + 2 5'-deoxyadenosine + 2 L-methionine + 2 oxidized [2Fe-2S]-[ferredoxin] [RHEA:22060]
  Cofactors: [4Fe-4S] cluster, [2Fe-2S] cluster
  Evidence for the pathway: by sequence model
